Nitrate reduction (assimilation) in Thioalkalivibrio nitratireducens (strain DSM 14787 / UNIQEM 213 / ALEN2)

Class: Nitrogen metabolism

Member: Cytochrome c-552, gene nir (TVNIR_0259), UniProt L0DSL2, EC 1.7.2.2
  6 Fe(III)-[cytochrome c] + NH4(+) + 2 H2O = 6 Fe(II)-[cytochrome c] + nitrite + 8 H(+) [RHEA:13089] PMID:16500161, PMID:22281743
  Cofactors: Ca(2+), heme
  Regulation: Inhibited by azide and cyanide. Subject to competitive inhibition by sulfite.
  Location: Periplasm
